Organism: Homo sapiens
Category: Metabolite Pathway / Drug Action

Description:
Methadone exerts its analgesic by acting on the mu-opioid receptor of sensory neurons. Binding to the mu-opioid receptor activates associated G(i) proteins. These subsequently act to inhibit adenylate cyclase, reducing the level of intracellular cAMP. G(i) also activates potassium channels and inactivates calcium channels causing the neuron to hyperpolarize. The end result is decreased nerve conduction and reduced neurotransmitter release, which blocks the perception of pain signals. Methadone further acts as an antagonist at the NMDA receptor, reducting calcium influx and neuronal excitability.

Reactions:
1. Transport: Potassium [Cytoplasm] => Potassium [Extracellular Space]; transporter: Nicotinic Acetylcholine Receptor (CHRNB2, CHRNA4), Voltage Gated Potassium Channel (KCND2, KCNIP2)
2. Transport: Sodium [Extracellular Space] => Sodium [Cytoplasm]; transporter: Sodium channel (SCN10A, SCN1B), Nicotinic Acetylcholine Receptor (CHRNB2, CHRNA4)
3. Transport: Calcium [Extracellular Space] => Calcium [Cytoplasm]; transporter: L type Calcium channel (CACNA2D2, CACNB1, CACNA1A), Nicotinic Acetylcholine Receptor (CHRNB2, CHRNA4), Glutamate receptor ionotropic (GRIN3A, GRIN2A, GRIN1)
4. Transport: Methadone [Cytoplasm] => Methadone [Extracellular Space]
5. Methadone => 2-ethyl-1,5-dimethyl-3,3-diphenylpyrrolinium (EDDP); catalyst: Cytochrome P450 3A4 (CYP3A4), Cytochrome P450 2D6 (CYP2D6), Cytochrome P450 2C19 (CYP2C19), Cytochrome P450 2B6 (CYP2B6), Cytochrome P450 2C8 (CYP2C8), Cytochrome P450 3A7 (CYP3A7); EC 1.14.13.-
6. NADH + Oxygen + 2-ethyl-1,5-dimethyl-3,3-diphenylpyrrolinium (EDDP) => Water + Formaldehyde + NAD + 2-Ethyl-5-methyl-3,3-diphenyl-1-pyrroline; catalyst: Cytochrome P450 3A7 (CYP3A7); EC 1.14.14.1; in Endoplasmic Reticulum Membrane
7. Transport: Norepinephrine => Norepinephrine [Extracellular Space]
8. Transport: Sodium [Extracellular Space] + Norepinephrine [Extracellular Space] => Norepinephrine + Sodium; transporter: Sodium-dependent noradrenaline transporter (SLC6A2)
9. Transport: Serotonin => Serotonin [Extracellular Space]
10. Transport: Sodium [Extracellular Space] + Serotonin [Extracellular Space] => Serotonin + Sodium; transporter: Sodium-dependent serotonin transporter (SLC6A4)
11. Transport: Sodium [Extracellular Space] + Dopamine [Extracellular Space] => Dopamine + Sodium; transporter: Sodium-dependent dopamine transporter (SLC6A3)
12. Transport: Dopamine => Dopamine [Extracellular Space]
13. Adenosine triphosphate [Neuron, Cytoplasm] + Water [Neuron, Cytoplasm] + 3 Sodium [Neuron, Cytoplasm] + 2 Potassium [Neuron, Extracellular Space] => Adenosine diphosphate [Neuron, Cytoplasm] + Phosphate [Neuron, Cytoplasm] + 3 Sodium [Neuron, Extracellular Space] + 2 Potassium [Neuron, Cytoplasm]; catalyst: Sodium/potassium ATPase (ATP1A3, ATP1A2, FXYD2, ATP1B3, ATP1A4, ATP1B2, ATP1B1, ATP1A1) in Cell Membrane; EC 3.6.3.9
14. Pro-opiomelanocortin (POMC) => Beta-endorphin (POMC); catalyst: Neuroendocrine convertase 2 (PCSK2); EC 3.4.21.94
15. Transport: Beta-endorphin (POMC) => Beta-endorphin (POMC) [Extracellular Space]

Regulation:
Activation (+): Norepinephrine activation of Alpha-1A adrenergic receptor; Alpha-1A adrenergic receptor (ADRA1A) [Cell Membrane]; Norepinephrine [Extracellular Space]
Activation (+): Dopamine activation of dopamine receptor; Dopamine [Extracellular Space]; D(1A) dopamine receptor (DRD1) [Cell Membrane]
Activation (+): Beta-Endorphin activation of Mu-Type Receptor; Beta-endorphin (POMC) [Extracellular Space]; Mu-type opioid receptor (OPRM1) [Cell Membrane]
Activation (+): Serotonin activate of 5-hydroxytryptamine receptor 1A; 5-hydroxytryptamine receptor 1A (HTR1A) [Cell Membrane]; Serotonin [Extracellular Space]
Inhibition (-): Methadone inhibition of Glutamate receptor ionotropic; Methadone; Glutamate receptor ionotropic (GRIN3A, GRIN1, GRIN2A) [Cell Membrane]
Activation (+): Methadone activation of Mu-type opioid receptor; Methadone; Mu-type opioid receptor (OPRM1) [Cell Membrane]

Linked pathways:
Beta-Endorphin activation of Mu-Type Receptor; Serotonin activate of 5-hydroxytryptamine receptor 1A; Norepinephrine activation of Alpha-1A adrenergic receptor; Dopamine activation of dopamine receptor; Methadone inhibition of Glutamate receptor ionotropic; Methadone activation of Mu-type opioid receptor

Proteins:
Glutamate [NMDA] receptor subunit 3A (GRIN3A, Q8TCU5); Sodium channel subunit beta-1 (SCN1B, Q07699); Sodium channel protein type 10 subunit alpha (SCN10A, Q9Y5Y9); Sodium-dependent noradrenaline transporter (SLC6A2, P23975); Sodium-dependent serotonin transporter (SLC6A4, P31645); Voltage-dependent calcium channel subunit alpha-2/delta-2 (CACNA2D2, Q9NY47); Sodium-dependent dopamine transporter (SLC6A3, Q01959); Voltage-dependent P/Q-type calcium channel subunit alpha-1A (CACNA1A, O00555); Glutamate [NMDA] receptor subunit zeta-1 (GRIN1, Q05586); 5-hydroxytryptamine receptor 1A (HTR1A, P08908); Voltage-dependent L-type calcium channel subunit beta-1 (CACNB1, Q02641); Kv channel-interacting protein 2 (KCNIP2, Q9NS61); Glutamate [NMDA] receptor subunit epsilon-1 (GRIN2A, Q12879); Potassium voltage-gated channel subfamily D member 2 (KCND2, Q9NZV8); Sodium/potassium-transporting ATPase subunit alpha-2 (ATP1A2, P50993); Sodium/potassium-transporting ATPase subunit alpha-3 (ATP1A3, P13637); Cytochrome P450 2D6 (CYP2D6, P10635); Cytochrome P450 3A7 (CYP3A7, P24462); Alpha-1A adrenergic receptor (ADRA1A, P35348); Cytochrome P450 3A4 (CYP3A4, P08684); Cytochrome P450 2B6 (CYP2B6, P20813); Cytochrome P450 2C8 (CYP2C8, P10632); ATPase, (Na+)/K+ transporting, beta 4 polypeptide (B7ZKV8); Beta-endorphin (POMC, P01203); Cytochrome P450 2C19 (CYP2C19, P33261); Sodium/potassium-transporting ATPase subunit gamma (FXYD2, P54710); Sodium/potassium-transporting ATPase subunit beta-3 (ATP1B3, P54709); Neuroendocrine convertase 2 (PCSK2, P16519); Neuronal acetylcholine receptor subunit alpha-4 (CHRNA4, P43681); Pro-opiomelanocortin (POMC, P01189); D(1A) dopamine receptor (DRD1, P21728); Neuronal acetylcholine receptor subunit beta-2 (CHRNB2, P17787); Sodium/potassium-transporting ATPase subunit beta-1 (ATP1B1, P05026); Sodium/potassium-transporting ATPase subunit beta-2 (ATP1B2, P14415); Sodium/potassium-transporting ATPase subunit alpha-4 (ATP1A4, Q13733); Sodium/potassium-transporting ATPase subunit alpha-1 (ATP1A1, P05023); Mu-type opioid receptor (OPRM1, P35372)

Metabolites:
2-Ethyl-5-methyl-3,3-diphenyl-1-pyrroline; 2-ethyl-1,5-dimethyl-3,3-diphenylpyrrolinium (EDDP); Adenosine diphosphate; Adenosine triphosphate; Calcium; Dopamine; Formaldehyde; Methadone; NAD; NADH; Norepinephrine; Oxygen; Phosphate; Potassium; Serotonin; Sodium; Water

References:
PMID 18331375, PMID 25864721, PMID 8406025, PMID 7679115, PMID 21499247, PMID 23933819, PMID 24504326, PMID 11735224, PMID 11880201, PMID 11853319, PMID 7905839, PMID 7957926, PMID 7891175, PMID 11470993, PMID 15190123, PMID 2573390, PMID 11950794, PMID 9732415

Pathway: Methadone Action Pathway (SMP0000408, PW000414)